Organism: Caenorhabditis elegans

Components:
1. efl-2 (Transcription factor efl-2, UniProt A5HWA8)
2. lin-35 (Retinoblastoma-like protein homolog lin-35, UniProt G5EDT1)
3. dpl-1 (Transcription factor dpl-1, UniProt Q22703)

Evidence: biological system reconstruction evidence based on inference from background scientific knowledge used in manual assertion (ECO:0005547)
References: PMID 11463372, PMID 17881492

Complex: RB1-E2F2-TFDP1 transcription repressor complex
Complex Portal accession: CPX-1146

Probably negatively regulates the G1-S transition by binding to the E2F2-DP1 complex (CPX-1145) and blocking the transactivation domain of efl-2. Lin-35 dissociates from the complex following hyperphosphorylation by cyclin-dependent kinases. Regulates the expression of genes such as ced-3 and ced-4, which are involved in programmed cell death in germ cells.

Gene Ontology: regulation of DNA-templated transcription (GO:0006355); Rb-E2F complex (GO:0035189)